4-amino-5-(4-methylphenyl)-7-(tert-butyl)pyrazolo(3,4-d)pyrimidine
Homo sapiens, Comparative Toxicogenomics Database, MeSH C108123

4-amino-5-(4-methylphenyl)-7-(tert-butyl)pyrazolo(3,4-d)pyrimidine results in decreased expression of protein modified form:
- MAPK1, MAPK3, RAF1 (PMID 17492661)

4-amino-5-(4-methylphenyl)-7-(tert-butyl)pyrazolo(3,4-d)pyrimidine results in decreased secretion of protein:
- AREG (PMID 15615697)

4-amino-5-(4-methylphenyl)-7-(tert-butyl)pyrazolo(3,4-d)pyrimidine results in increased expression of protein:
- CDH1 (PMID 25856345)

4-amino-5-(4-methylphenyl)-7-(tert-butyl)pyrazolo(3,4-d)pyrimidine results in decreased phosphorylation of protein:
- SRC (PMID 25856345)

4-amino-5-(4-methylphenyl)-7-(tert-butyl)pyrazolo(3,4-d)pyrimidine results in decreased expression of protein:
- VIM (PMID 25856345)

Interactions in context:
- 4-amino-5-(4-methylphenyl)-7-(tert-butyl)pyrazolo(3,4-d)pyrimidine inhibits the reaction [Arsenic Trioxide results in increased phosphorylation of AKT1 protein] (PMID 25791921)
- 4-amino-5-(4-methylphenyl)-7-(tert-butyl)pyrazolo(3,4-d)pyrimidine inhibits the reaction [Dexamethasone results in increased phosphorylation of ANXA1 protein] (PMID 10807665)
- 4-amino-5-(4-methylphenyl)-7-(tert-butyl)pyrazolo(3,4-d)pyrimidine inhibits the reaction [Arsenic Trioxide results in increased expression of CDKN1A mRNA] (PMID 15961274)
- 4-amino-5-(4-methylphenyl)-7-(tert-butyl)pyrazolo(3,4-d)pyrimidine inhibits the reaction [Arsenic Trioxide results in increased expression of CDKN1A protein] (PMID 15961274, 22532027)
- 4-amino-5-(4-methylphenyl)-7-(tert-butyl)pyrazolo(3,4-d)pyrimidine inhibits the reaction [EGF protein results in increased phosphorylation of EGFR protein] (PMID 25856345)
- 4-amino-5-(4-methylphenyl)-7-(tert-butyl)pyrazolo(3,4-d)pyrimidine inhibits the reaction [EGF protein results in increased phosphorylation of MAPK1 protein] (PMID 25856345)
- 4-amino-5-(4-methylphenyl)-7-(tert-butyl)pyrazolo(3,4-d)pyrimidine inhibits the reaction [EGF protein results in increased phosphorylation of MAPK3 protein] (PMID 25856345)
- 4-amino-5-(4-methylphenyl)-7-(tert-butyl)pyrazolo(3,4-d)pyrimidine inhibits the reaction [EGF protein results in increased phosphorylation of SRC protein] (PMID 25856345)
- 4-amino-5-(4-methylphenyl)-7-(tert-butyl)pyrazolo(3,4-d)pyrimidine inhibits the reaction [Arsenic Trioxide results in increased phosphorylation of EGFR protein] (PMID 22532027)
- 4-amino-5-(4-methylphenyl)-7-(tert-butyl)pyrazolo(3,4-d)pyrimidine inhibits the reaction [2,4,5,2',4',5'-hexachlorobiphenyl results in increased expression of ICAM1 protein] (PMID 19632255)
- 4-amino-5-(4-methylphenyl)-7-(tert-butyl)pyrazolo(3,4-d)pyrimidine inhibits the reaction [IL1B protein affects the localization of NCF1 protein] (PMID 19281832)
- 4-amino-5-(4-methylphenyl)-7-(tert-butyl)pyrazolo(3,4-d)pyrimidine inhibits the reaction [IL1B protein results in increased abundance of Reactive Oxygen Species] (PMID 19281832)
- 4-amino-5-(4-methylphenyl)-7-(tert-butyl)pyrazolo(3,4-d)pyrimidine inhibits the reaction [IL1B protein results in increased expression of VCAM1 mRNA] (PMID 19281832)
- 4-amino-5-(4-methylphenyl)-7-(tert-butyl)pyrazolo(3,4-d)pyrimidine inhibits the reaction [IL1B protein results in increased expression of VCAM1 protein] (PMID 19281832)
- 4-amino-5-(4-methylphenyl)-7-(tert-butyl)pyrazolo(3,4-d)pyrimidine inhibits the reaction [IL1B protein results in increased phosphorylation of SRC protein] (PMID 19281832)
- 4-amino-5-(4-methylphenyl)-7-(tert-butyl)pyrazolo(3,4-d)pyrimidine inhibits the reaction [ITGB2 protein results in increased activity of RAP1A protein] (PMID 16963453)
- 4-amino-5-(4-methylphenyl)-7-(tert-butyl)pyrazolo(3,4-d)pyrimidine inhibits the reaction [anandamide results in increased phosphorylation of and results in increased activity of MAPK1 protein] (PMID 19477951)
- 4-amino-5-(4-methylphenyl)-7-(tert-butyl)pyrazolo(3,4-d)pyrimidine inhibits the reaction [Arsenic Trioxide results in increased phosphorylation of and results in increased activity of MAPK1 protein] (PMID 15961274)
- 4-amino-5-(4-methylphenyl)-7-(tert-butyl)pyrazolo(3,4-d)pyrimidine inhibits the reaction [Arsenic Trioxide results in increased phosphorylation of MAPK1 protein] (PMID 22532027)
- 4-amino-5-(4-methylphenyl)-7-(tert-butyl)pyrazolo(3,4-d)pyrimidine inhibits the reaction [anandamide results in increased phosphorylation of and results in increased activity of MAPK3 protein] (PMID 19477951)
- 4-amino-5-(4-methylphenyl)-7-(tert-butyl)pyrazolo(3,4-d)pyrimidine inhibits the reaction [Arsenic Trioxide results in increased phosphorylation of and results in increased activity of MAPK3 protein] (PMID 15961274)
- 4-amino-5-(4-methylphenyl)-7-(tert-butyl)pyrazolo(3,4-d)pyrimidine inhibits the reaction [Arsenic Trioxide results in increased phosphorylation of MAPK3 protein] (PMID 22532027)
- 4-amino-5-(4-methylphenyl)-7-(tert-butyl)pyrazolo(3,4-d)pyrimidine analog inhibits the reaction [chromium hexavalent ion results in increased activity of MAPK8 protein] (PMID 12902192)
- 4-amino-5-(4-methylphenyl)-7-(tert-butyl)pyrazolo(3,4-d)pyrimidine inhibits the reaction [TNF protein promotes the reaction [SRC protein binds to NCF1 protein]] (PMID 19608869)
- 4-amino-5-(4-methylphenyl)-7-(tert-butyl)pyrazolo(3,4-d)pyrimidine inhibits the reaction [TNF protein results in increased phosphorylation of and results in increased localization of NCF1 protein] (PMID 19608869)
- 4-amino-5-(4-methylphenyl)-7-(tert-butyl)pyrazolo(3,4-d)pyrimidine inhibits the reaction [manganese chloride results in increased expression of PTGS2 protein] (PMID 19084589)
- 4-amino-5-(4-methylphenyl)-7-(tert-butyl)pyrazolo(3,4-d)pyrimidine inhibits the reaction [TNF protein results in increased abundance of Reactive Oxygen Species] (PMID 19608869)
- 4-amino-5-(4-methylphenyl)-7-(tert-butyl)pyrazolo(3,4-d)pyrimidine inhibits the reaction [2,4,5,2',4',5'-hexachlorobiphenyl results in increased expression of VCAM1 protein] (PMID 19632255)

Effects on cell and tissue processes:
- 4-amino-5-(4-methylphenyl)-7-(tert-butyl)pyrazolo(3,4-d)pyrimidine inhibits the reaction [EGF protein results in increased positive regulation of cell migration], in Breast, Cell Line, Tumor (PMID 25856345)
- 4-amino-5-(4-methylphenyl)-7-(tert-butyl)pyrazolo(3,4-d)pyrimidine results in decreased positive regulation of cell migration, in Breast, Cell Line, Tumor (PMID 25856345)
- 4-amino-5-(4-methylphenyl)-7-(tert-butyl)pyrazolo(3,4-d)pyrimidine inhibits the reaction [EGF protein results in increased positive regulation of ERK1 and ERK2 cascade], in Breast, Cell Line, Tumor (PMID 25856345)
- 4-amino-5-(4-methylphenyl)-7-(tert-butyl)pyrazolo(3,4-d)pyrimidine inhibits the reaction [EGF protein results in increased positive regulation of protein kinase B signaling], in Breast, Cell Line, Tumor (PMID 25856345)
- 4-amino-5-(4-methylphenyl)-7-(tert-butyl)pyrazolo(3,4-d)pyrimidine results in decreased positive regulation of protein kinase B signaling, in Breast, Cell Line, Tumor (PMID 25856345)
